# Fructose-1,6-bisphosphatase 1 (Fructose-1,6-bisphosphatase class 1, fbp, UniProt P0A993)

Organism: Escherichia coli K-12
EC: 3.1.3.11
Copies in the complex: 4

## Function
Involved in phosphoric ester hydrolase activity. D-fructose 1,6-bisphosphate + H(2)O = D- fructose 6-phosphate + phosphate.

## Reactions catalysed
Fructose 6-phosphate + Phosphate => Fructose 1,6-bisphosphate + Water